Type: synthetic organic

Targets:
1. FZD6 [FZD6] (agonist, partial agonist; pKd 5.6; human; PMID 31964872)
2. SMO [Smo] (agonist; pEC50 8.5; mouse; PMID 12391318)

Ligand: SAG1.3